EC 3.2.2.20: DNA-3-methyladenine glycosylase I (BRENDA) (part 1 of 2)
Reaction: hydrolysis of alkylated DNA, releasing 3-methyladenine
Class: Hydrolases > Glycosylases > Hydrolysing N-glycosyl compounds
Synonyms: 3-MeA DNA glycosylase I, 3-methyl adenine DNA glycosylase I, 3-methyladenine DNA glycosylase, 3-methyladenine DNA glycosylase I, 3MeA, 3MeA DNA glycosylase, AAG, Aag 3MeA DNA glycosylase, AlkC, AlkD, APNG, APNG DNA glycosylase, bAag, deoxyribonucleate 3-methyladenine DNA glycosidase I, DNA-3-methyladenine DNA glycosidase I, GI, human m3A DNA glycosylase, m3A DNA glycosylase I, MAG, MAG1, Mag1 3-methyladenine DNA glycosylase, Mag1p, Mag2p, MPG, MpgI, N3-methyladenine DNA glycosylase, protein Tag, TAG, TagA, TagA protein, TagI, Yx1J

Protein in Escherichia coli: studied in [Riazuddin 1978, Evensen 1982, Karran 1982, Thomas 1982, Steinum 1986, Riazuddin 1987, Klungland 1992, Taverna 1992, Seeberg 1993, Bjelland 1996, Tomicic 1996, Plochocka 2000, Bujnicki 2002, Cao 2003]; K12 derivatives [Clarke 1984]; K12 derivative MS23 [Bjelland 1987]; W8TFT1 (coordinates PDB: 1LMZ) [Drohat 2002]; tag (P05100) [Kwon 2003]
Natural substrates and products in Escherichia coli: alkylated DNA + H2O -> 3-methyladenine + ? (double-stranded DNA is an effective substrate, enzyme is less efficient in excision of base damage from single-stranded regions transiently formed in DNA during transcription and replication) [Riazuddin 1978, Bjelland 1996]; alkylated DNA + H2O -> 3-methyladenine + ? (reaction of the enzyme with alkylated DNA leads to introduction of apurinic sites but no chain breaks) [Riazuddin 1978]; alkylated DNA + H2O -> 3-methyladenine + ? [Evensen 1982, Thomas 1982, Bjelland 1987, Klungland 1992, Seeberg 1993, Plochocka 2000, Bujnicki 2002, Cao 2003]; alkylated DNA + H2O -> 3-methyladenine + ? (constititively expressed) [Karran 1982, Clarke 1984, Riazuddin 1987, Taverna 1992, Tomicic 1996, Drohat 2002]; alkylated DNA + H2O -> 3-methyladenine + ? (constitutive pathway for repair of DNA damaged by simple alkylating agents such as methylmethanesulfonate and N-methyl-N'-nitro-N-nitrosoguanidine) [Clarke 1984, Steinum 1986]; alkylated DNA + H2O -> 3-methyladenine + ? (primarily removes N3-methyladenine but also N3-methylguanine from DNA by glycosylic cleavage in the first step of the base excision repair) [Tomicic 1996]; alkylated DNA + H2O -> 3-methyladenine + ? (smallest member of the helix-hairpin-helix HhH superfamily of DNA glycosylases) [Kwon 2003]
Substrates and products in Escherichia coli: 3-methyladenine residues in alkylated DNA + H2O -> 3-methyladenine + ? [Riazuddin 1978, Thomas 1982]; alkylated DNA + H2O -> 3-methyladenine + ? (product: releases 3-methyladenine and 3-ethyladenine) [Riazuddin 1978]; does not liberate 7-methylguanine, O6-methylguanine, 7-methyladenine, 7-ethylguanine, O6-ethylguanine, and arylalkylated purine derivatives obtained by treatment of DNA with 7-bromomethyl-12-methylbenz[alpha]anthracene, no detectable nuclease activity with native DNA, depurinated DNA, ultraviolet-irradiated DNA, or X-irradiated DNA as potential substrates, enzyme does not release hypoxanthine or xanthine in free form from by nitrous acid treatment partly demainated DNA [Riazuddin 1978]; alkylated DNA + H2O -> 3-methyladenine + ? [Karran 1982, Clarke 1984, Steinum 1986, Taverna 1992, Bjelland 1996, Drohat 2002, Kwon 2003]; alkylated DNA + H2O -> 3-methyladenine + ? (product: also releases a minmal amount of 3-methylguanine) [Thomas 1982, Plochocka 2000]; will not release 2,6-diamino-4-hydroxy-5-(N-methylformamido)pyrimidine, the alkali-induced derivative of 7-methylguanine, in which the imidazole ring is opened [Thomas 1982]; no detectable endonuclease activity on native, depurinated or alkylated plasmid DNA [Bjelland 1987]; alkylated DNA + H2O -> 3-methyladenine + ? (calf thymus DNA) [Riazuddin 1987, Tomicic 1996]
Cofactors in Escherichia coli: no absolute cofactor requirement [Riazuddin 1978, Riazuddin 1987]
Metals and ions in Escherichia coli: Mg2+ (slight stimulation about 30% with 5-15 mM MgCl2) [Riazuddin 1978]; does not require divalent metal ions [Riazuddin 1978]; Mg2+ (stimulated by 1 mM) [Thomas 1982]; Ca2+ (CaCl2 stimulates enzyme activity) [Bjelland 1987]; Mg2+ (MgSO4 stimulates enzyme activity) [Bjelland 1987]; Mn2+ (MnCl2 stimulates enzyme activity) [Bjelland 1987]; Mg2+ [Riazuddin 1987]; Zn2+ (binds Zn2+ extremely tight to stabilize the HhH domain) [Kwon 2003]
Activators (+) in Escherichia coli: 3-Methylguanine [Bjelland 1987]; adenine [Bjelland 1987]; Caffeine [Bjelland 1987]
Inhibitors (-) in Escherichia coli: 3-Methyladenine (product inhibition) [Riazuddin 1978]; free adenine, 1 methyladenine, 7-methylguanine, caffeine or uracil fails to inhibit the enzyme [Riazuddin 1978]; 3-Methyladenine (noncompetitive inhibition) [Thomas 1982]; apurinic-DNA [Thomas 1982]; Double-stranded DNA [Thomas 1982]; N-ethylmaleimide (1 mM, 29% inhibition) [Thomas 1982]; NaCl [Thomas 1982]; spermidine [Thomas 1982]; 3-Methyladenine [Bjelland 1987, Riazuddin 1987]; N-ethylmaleimide [Bjelland 1987, Riazuddin 1987]; p-hydroxymercuribenzoate [Bjelland 1987]
Ki in Escherichia coli: 1.6 mM for 3-Methyladenine (pH 7.8, 37°C) [Thomas 1982]
KM in Escherichia coli: 0.000006 mM for 3-methyladenine residues in alkylated DNA (pH 7.6, 37°C, release of 3-methyladenine) [Riazuddin 1978]; 0.000014 mM for 3-methyladenine residues in alkylated DNA (pH 7.8, 37°C, release of 3-methyladenine) [Thomas 1982]
Specific activity in Escherichia coli: 0.0093 µmol/min/mg [Riazuddin 1978]; 0.0073 µmol/min/mg [Bjelland 1987]
Variants in Escherichia coli: D18A (TAG mutant, prepared with QuikChange double-stranded mutagenesis kit) [Cao 2003]; E38A (TAG mutant, prepared with QuikChange double-stranded mutagenesis kit) [Cao 2003]; H17A (TAG mutant, prepared with QuikChange double-stranded mutagenesis kit) [Cao 2003]; W21A (TAG mutant, prepared with QuikChange double-stranded mutagenesis kit) [Cao 2003]; W46A (TAG mutant, prepared with QuikChange double-stranded mutagenesis kit) [Cao 2003]; Y13A (TAG mutant, prepared with QuikChange double-stranded mutagenesis kit) [Cao 2003]; Y16A (TAG mutant, prepared with QuikChange double-stranded mutagenesis kit) [Cao 2003]
Subunits in Escherichia coli: monomer (1 * 22500, SDS-PAGE) [Bjelland 1987]
Molecular weight in Escherichia coli: 19000 Da (sucrose densitiy gradient centrifugation) [Riazuddin 1978]; 19000 Da (gel filtration) [Karran 1982]; 20000 Da (gel filtration) [Thomas 1982]; 21100 Da [Steinum 1986, Riazuddin 1987, Bjelland 1996]; 21100 Da (deduced from the nucleotide sequence of the tag gene) [Bjelland 1987]; 22500 Da (SDS-PAGE) [Bjelland 1987]; 21100 Da (SDS-PAGE) [Plochocka 2000]
pH optimum in Escherichia coli: 7.2-7.8 (similar activity in either HEPES-KOH or Tris-HCl buffers) [Riazuddin 1978]; 7-9 (more active in 0.07 M HEPES-KOH buffer than in 0.07 M Tris-HCl buffer) [Thomas 1982]; 6-8.5 [Bjelland 1987]
pH range in Escherichia coli: 5-10 (no activity below pH 5.0 and above pH 10.0) [Bjelland 1987]
pI in Escherichia coli: 6 (isoelectric focusing) [Thomas 1982]; 6.5 (predicted from amino acid composition) [Steinum 1986]
Thermal stability in Escherichia coli: 48 °C (50% inactivation requires 5 min) [Thomas 1982]; 50 °C (5 min time for 50% inactivation) [Riazuddin 1987]
Stability in Escherichia coli: repeated freezing and thawing does not effect any apparent loss in enzyme activity [Bjelland 1987]
Storage in Escherichia coli: -70°C, stable [Riazuddin 1978]; -20°C, stored frozen in buffer containing 1 mg/ml bovine serum albumin, stable for more than 6 months [Bjelland 1987]; -70°C, buffer containing 20% glycerol, stable for long term storage [Bjelland 1987]
Cloning in Escherichia coli: tag+ gene cloned and sequenced [Clarke 1984]; complete nucleotide sequence of the tag gene determined [Steinum 1986]; integration and expression of the tag gene with retroviral vectors into chinese hamster V79 cells by liposome mediated transfection and into murine haemopoeitic stemm cells by cocultivation with a lipofected, virus-packaging cell line, stable transfectants are more resistant to cytotoxic effects of methylmethanesulfonate and N-methyl-nitrosourea than their parent cell lines [Klungland 1992]; tag gene cloned and expressed in murine fibroblasts NIH-3T3 [Taverna 1992]; genetic mapping of the tag gene [Seeberg 1993]; cloned and overexpressed in Salmonella typhimurium [Tomicic 1996]; TAG gene sequence PCR amplified and cloned into pET21a [Drohat 2002]; wild-type TAG overexpressed from pET21a(TAG) in Escherichia coli BL21(DE3) [Kwon 2003]
Purification in Escherichia coli: partially [Thomas 1982]; overproducing strain, carrying the tag gene on a multicopy plasmid [Bjelland 1987]
Names used in Escherichia coli: m3A DNA glycosylase I [Karran 1982, Bujnicki 2002]; TagI [Bjelland 1987, Seeberg 1993]; TAG [Bjelland 1996, Tomicic 1996, Drohat 2002, Kwon 2003]; TagA protein [Plochocka 2000]; protein Tag [Bujnicki 2002]

Protein in Leptospira interrogans: tag (Q8EZM1) (serovar lai strain 56601) [Rajesh 2013]
Natural substrates and products in Leptospira interrogans: alkylated DNA + H2O -> 3-methyladenine + ? [Rajesh 2013]; alkylated DNA + H2O -> 3-methylguanine + ? [Rajesh 2013]
Inhibitors (-) in Leptospira interrogans: 11-benzyl-11H-pyrido[3'2':5-6]pyrazino[2-3-b]indole [Rajesh 2013]; 3-benzyladenine [Rajesh 2013]; 3-butyladenine [Rajesh 2013]; 3-ethyladenine [Rajesh 2013]; 3-Methyladenine [Rajesh 2013]; 3-propyladenine [Rajesh 2013]; benzyl-3H-imidazo[4,5-e][1,2,4]triazolo[1,5c][1,2,3]triazin-8(7H)-one [Rajesh 2013]; N-(4-tert-butyl-2-pyridinyl)-1-((4-tert-butyl-2-pyridinyl)imino)-1H-isoindol-3-amine [Rajesh 2013]; N-(5-methyl-2-pyridinyl)-1-((5-methyl-2-pyridinyl)imino)-1H-isoindol-3-amine [Rajesh 2013]; N-benzhydryl-9H-purin-6-amine [Rajesh 2013]; N2,N2-dimethyl-6,7-diphenyl-2,4-pteridinediamine [Rajesh 2013]; N4,N7,1-tribenzyl-1H-imidazo[4,5-d]pyridazine-4,7-diamine [Rajesh 2013]; N6-(5H-indeno[1,2-b]pyridin-3-ylmethyl)pteridine-2,4,6-triamine [Rajesh 2013]; N6-benzhydryl-9H-purine-2-6-diamine [Rajesh 2013]; N7-benzhydryl-3H-imidazo[4,5-b]pyridine-5,7-diamine [Rajesh 2013]
IC50 in Leptospira interrogans: 0.0004 mM for 3-benzyladenine (pH and temperature not specified in the publication) [Rajesh 2013]; 0.0023 mM for 3-butyladenine (pH and temperature not specified in the publication) [Rajesh 2013]; 0.005 mM for 3-propyladenine (pH and temperature not specified in the publication) [Rajesh 2013]; 0.05 mM for 3-ethyladenine (pH and temperature not specified in the publication) [Rajesh 2013]; 1.5 mM for 3-Methyladenine (pH and temperature not specified in the publication) [Rajesh 2013]
Subunits in Leptospira interrogans: x * 22703, calculated from amino acid sequence [Rajesh 2013]
Molecular weight in Leptospira interrogans: 22703 Da (x * 22703, calculated from amino acid sequence) [Rajesh 2013]
Names used in Leptospira interrogans: 3-methyl adenine DNA glycosylase I [Rajesh 2013]; TagA [Rajesh 2013]

Protein in Homo sapiens: studied in [Bujnicki 2002, Aamodt 2004, Lee 2009, Hasplova 2012]; human, U2-osteosarcoma, MCF-7 [Likhite 2004]
Natural substrates and products in Homo sapiens: alkylated DNA + H2O -> 3-methyladenine + ? [Bujnicki 2002, Aamodt 2004]; alkylated DNA + H2O -> 3-methyladenine + ? (nuclear transcription factor estrogen receptor alpha interacts with 3-methyladenine DNA glycosylase to modulate transcription and DNA repair, enzyme catalyzes removal of hypoxanthine from DNA, estrogen receptor alpha stabilizes the interaction of the enzyme with hypoxanthine containing DNAand increases the catalytic removal of the modified base) [Likhite 2004]; 3-methyladenine DNA glycosylase recognizes and excises a broad range of purines damaged by alkylation and oxidative damage, including 3-methyladenine, 7-methylguanine, hypoxanthine, and 1,N6-ethenoadenine [Lee 2009]; alkylated DNA + H2O -> 3-methyladenine + ? (50% of DNA alkylation is repaired in the first 60 min after treatment with methyl methanesulfonate) [Hasplova 2012]; alkylated DNA + H2O -> 7-methylguanine + ? (50% of DNA alkylation is repaired in the first 60 min after treatment with methyl methanesulfonate) [Hasplova 2012]
Substrates and products in Homo sapiens: alkylated DNA + H2O -> 3-methyladenine + ? [Likhite 2004]; both the full-length and truncated AAG excised 1,N2-ethenoguanine, albeit weakly, from duplex DNA, while uracil is excised from both single- and double-stranded DNA, but only by full-length AAG. Structural basis for substrate recognition, base excision, and exclusion of normal purines and pyrimidines from its substrate recognition pocket, mechanism, overview [Lee 2009]
kcat in Homo sapiens: single-turnover excision kinetics of wild-type and mutant enzymes, overview [Lee 2009]
Source tissue in Homo sapiens: MCF-7 cell [Likhite 2004]; U2-OS cell [Likhite 2004]; TK-6 cell [Hasplova 2012]
Variants in Homo sapiens: construction of a truncated DELTA80AAG enzyme mutant, substrate specificity in comparison to the wild-type enzyme shows that both the full-length and truncated AAG excise 1,N2-ethenoguanine, albeit weakly, from duplex DNA, while uracil is excised from both single- and double-stranded DNA, but only by full-length AAG, single-turnover excision kinetics, overview [Lee 2009]
pH optimum in Homo sapiens: 7.8 (assay at) [Lee 2009]
Temperature optimum in Homo sapiens: 37 °C (assay at) [Lee 2009]
Cloning in Homo sapiens: cloned and bacterially expressed as GST-MPG fusion protein [Likhite 2004]
Names used in Homo sapiens: AAG [Bujnicki 2002, Lee 2009]; human m3A DNA glycosylase [Bujnicki 2002]; MpgI [Bujnicki 2002]; MPG [Likhite 2004]; 3-methyladenine DNA glycosylase [Lee 2009, Hasplova 2012]; AlkD [Hasplova 2012]

Protein in Micrococcus luteus: studied in [Riazuddin 1987]
Natural substrates and products in Micrococcus luteus: alkylated DNA + H2O -> 3-methyladenine + ? (cellular repair of alkylated DNA base modifications) [Riazuddin 1987]; alkylated DNA + H2O -> 3-methyladenine + ? (constititively expressed) [Riazuddin 1987]
Substrates and products in Micrococcus luteus: alkylated DNA + H2O -> 3-methyladenine + ? (calf thymus DNA) [Riazuddin 1987]; no activity on O2-methylcytosine, O2-methylthymine, O4-methylthymine or O6-methylguanine [Riazuddin 1987]
Cofactors in Micrococcus luteus: no absolute cofactor requirement [Riazuddin 1987]
Metals and ions in Micrococcus luteus: KCl [Riazuddin 1987]; Mg2+ (no obligatory requirement, but addition of 1.5 mM MgCl2 causes stimulation in the catalytic activity 2fold) [Riazuddin 1987]; NaCl [Riazuddin 1987]
Inhibitors (-) in Micrococcus luteus: 3-Methyladenine [Riazuddin 1987]; CaCl2 [Riazuddin 1987]; unaffected by spermine or spermidine [Riazuddin 1987]; N-ethylmaleimide [Riazuddin 1987]; p-mercuribenzoate [Riazuddin 1987]
Specific activity in Micrococcus luteus: 0.000242 µmol/min/mg [Riazuddin 1987]
Molecular weight in Micrococcus luteus: 22000 Da (gel filtration, Svedberg equation) [Riazuddin 1987]
Thermal stability in Micrococcus luteus: 50 °C (1.2 min time for 50% inactivation) [Riazuddin 1987]; 60 °C (heat labile, during a 2 min incubation reduces activity to less than 2%) [Riazuddin 1987]
Stability in Micrococcus luteus: very unstable [Riazuddin 1987]
Storage in Micrococcus luteus: -20°C, stored in 50% glycerol, undergoes complete inactivation in 3-4 weeks [Riazuddin 1987]
Names used in Micrococcus luteus: GI [Riazuddin 1987]

Protein in Saccharomyces cerevisiae: yeast [Hendricks 2002]; studied in [Lingaraju 2008, Troll 2014, Finney-Manchester 2013]
Natural substrates and products in Saccharomyces cerevisiae: alkylated DNA + H2O -> 3-methyladenine + ? (initiates the base excision repair pathway by removing damaged bases to create abasic apurinic/apyrimidinic sites) [Hendricks 2002]; alkylated DNA + H2O -> 3-methyladenine + ? (highest activity by producing 3-methylguanine) [Troll 2014]; alkylated DNA + H2O -> 1,N6-ethenoadenine + ? [Troll 2014]; alkylated DNA + H2O -> 7-methylguanine + ? [Troll 2014]; alkylated DNA + H2O -> 3-methyladenine + ? [Finney-Manchester 2013]
Substrates and products in Saccharomyces cerevisiae: alkylated DNA + H2O -> 3-methyladenine + ? [Hendricks 2002, Lingaraju 2008]; 3-methyladenine DNA glycosylase binds 1,N6-ethenoadenine and abasic sites the most tightly, followed by the cross-linked 1,2-d(ApG) cisplatin adduct in duplex DNA but does not catalyze glycosyl bond cleavage at either of the cross-linked bases [Lingaraju 2008]
Function in Saccharomyces cerevisiae: physiological function (the enzyme activity is necessary for repair of endogenous alkyl lesions) [Troll 2014]
Cloning in Saccharomyces cerevisiae: expressed in in a glycosylase-deficient Escherichia coli strain MV1932 [Troll 2014]
Names used in Saccharomyces cerevisiae: Mag1 3-methyladenine DNA glycosylase [Hendricks 2002]; 3-methyladenine DNA glycosylase [Lingaraju 2008, Finney-Manchester 2013]; 3MeA DNA glycosylase [Lingaraju 2008, Troll 2014]; MAG [Lingaraju 2008, Troll 2014]; N3-methyladenine DNA glycosylase [Troll 2014]; MAG1 [Finney-Manchester 2013]

Protein in Saccharomyces pombe: studied in [Troll 2014]
Natural substrates and products in Saccharomyces pombe: alkylated DNA + H2O -> 3-methyladenine + ? (highest activity by producing 3-methylguanine) [Troll 2014]; alkylated DNA + H2O -> 1,N6-ethenoadenine + ? [Troll 2014]; alkylated DNA + H2O -> 7-methylguanine + ? [Troll 2014]
Function in Saccharomyces pombe: physiological function (the enzyme activity is necessary for repair of endogenous alkyl lesions) [Troll 2014]
Variants in Saccharomyces pombe: D170N (the mutation substantially decreases enzymatic activity without abolishing it) [Troll 2014]; I147V/T151A/A206S (the mutant retains base excision activity toward alkylated DNA substrates, but its level of activity is decreased compared to the wild type) [Troll 2014]; K126N/E130G/N175D (the mutant retains base excision activity toward alkylated DNA substrates, but its level of activity is decreased compared to the wild type) [Troll 2014]; L122M (the mutant retains base excision activity toward alkylated DNA substrates, but its level of activity is decreased compared to the wild type) [Troll 2014]; N42Y/V165A (the mutant retains base excision activity toward alkylated DNA substrates, but its level of activity is decreased compared to the wild type) [Troll 2014]; R149K (the mutant retains base excision activity toward alkylated DNA substrates, but its level of activity is decreased compared to the wild type) [Troll 2014]
Cloning in Saccharomyces pombe: expressed in in a glycosylase-deficient Escherichia coli strain MV1932 [Troll 2014]
Names used in Saccharomyces pombe: 3MeA DNA glycosylase [Troll 2014]; MAG1 [Troll 2014]; N3-methyladenine DNA glycosylase [Troll 2014]

Protein in Bacillus cereus: studied in [Alseth 2006, Shi 2018]
Natural substrates and products in Bacillus cereus: AlkC is involved exclusively in the repair of alkylation damage [Alseth 2006]
Substrates and products in Bacillus cereus: alkylated DNA + H2O -> 3-methyladenine + 3-methylguanine + ? (AlkC is specific for 3-methylpurines) [Alseth 2006]; no detectable affinity for hypoxanthine, 8-oxoguanine and 5-formyluracil [Alseth 2006]; alkylated DNA + H2O -> 3-methyladenine + ? [Shi 2018]; alkylated DNA + H2O -> 1-methyladenine + ? [Shi 2018]; alkylated DNA + H2O -> 3-methylcytosine + ? [Shi 2018]; AlkC exhibits robust activity for 3-methylcytosine and modest activity for 1-methyladenosine [Shi 2018]
Subunits in Bacillus cereus: x * 28000, AlkC, SDS-PAGE [Alseth 2006]
Molecular weight in Bacillus cereus: 28000 Da (x * 28000, AlkC, SDS-PAGE) [Alseth 2006]
Crystal structure in Bacillus cereus: structure resembling a catalytic intermediate complex. AlkC uses unique HEAT-like repeat folds and immunoglobulin-like domains to induce a sharp kink in the DNA, exposing the damaged nucleobase to active site residues that project into the DNA. The active site can accommodate and excise N3-methylcytosine and N1-methyladenine [Shi 2018]
Cloning in Bacillus cereus: expression in Escherichia coli BL2, AlkC [Alseth 2006]
Names used in Bacillus cereus: AlkC [Alseth 2006, Shi 2018]

Protein in Mus musculus: mouse [Smith 2000, Wyatt 2000]
Natural substrates and products in Mus musculus: alkylated DNA + H2O -> 3-methyladenine + ? (also removes 7-methylguanine) [Smith 2000]; alkylated DNA + H2O -> 3-methyladenine + ? [Wyatt 2000]
Substrates and products in Mus musculus: alkylated DNA + H2O -> 3-methyladenine + ? [Smith 2000]; alkylated DNA + H2O -> 3-methyladenine + ? (product: also removes hypoxanthine and 1,N6-ethenoadenine from DNA, dependent on the structure) [Wyatt 2000]
Cloning in Mus musculus: Aag cDNA cloned and expressed in Escherichia coli [Wyatt 2000]
Purification in Mus musculus: recombinant protein, expressed in Escherichia coli [Wyatt 2000]
Names used in Mus musculus: 3MeA [Smith 2000]; Aag 3MeA DNA glycosylase [Smith 2000, Wyatt 2000]; APNG [Smith 2000]; APNG DNA glycosylase [Smith 2000]

Protein in Pseudomonas fluorescens: studied in [Shi 2018]
Substrates and products in Pseudomonas fluorescens: alkylated DNA + H2O -> 3-methyladenine + ? [Shi 2018]; alkylated DNA + H2O -> 1-methyladenine + ? [Shi 2018]; alkylated DNA + H2O -> 3-methylcytosine + ? [Shi 2018]; AlkC exhibits robust activity for 3-methylcytosine and modest activity for 1-methyladenosine [Shi 2018]
Variants in Pseudomonas fluorescens: E121A (about 20% of wild-type activity) [Shi 2018]; E156A (about 50% of wild-type activity) [Shi 2018]; W164A (activity similar to wild-type) [Shi 2018]
Crystal structure in Pseudomonas fluorescens: structure resembling a catalytic intermediate complex. AlkC uses unique HEAT-like repeat folds and immunoglobulin-like domains to induce a sharp kink in the DNA, exposing the damaged nucleobase to active site residues that project into the DNA. The active site can accommodate and excise N3-methylcytosine and N1-methyladenine [Shi 2018]
Names used in Pseudomonas fluorescens: AlkC [Shi 2018]

Protein in Bacillus subtilis: studied in [Aamodt 2004]
Natural substrates and products in Bacillus subtilis: alkylated DNA + H2O -> 3-methyladenine + ? (important role in preventing the mutagenic effects of deaminated purines and cyclic etheno adducts) [Aamodt 2004]
Substrates and products in Bacillus subtilis: alkylated DNA + H2O -> 3-methyladenine + ? (calf thymus DNA; product: prefers to release hypoxanthine and 1,N6,ethenoadenine) [Aamodt 2004]
Cloning in Bacillus subtilis: aag gene cloned in pUC19and expressed in Escherichia coli [Aamodt 2004]
Purification in Bacillus subtilis: recombinant protein, expressed in Escherichia coli [Aamodt 2004]
Names used in Bacillus subtilis: bAag [Aamodt 2004]; Yx1J [Aamodt 2004]

Protein in Mycobacterium tuberculosis / Mycolicibacterium smegmatis: studied in [Yang 2012]
Natural substrates and products in Mycobacterium tuberculosis / Mycolicibacterium smegmatis: alkylated DNA + H2O -> 3-methyladenine + ? [Yang 2012]
Function in Mycobacterium tuberculosis / Mycolicibacterium smegmatis: physiological function (the enzyme inhibits the function of topoisomerase I in relaxing supercoiled DNA) [Yang 2012]
Cloning in Mycobacterium tuberculosis / Mycolicibacterium smegmatis: expressed in Escherichia coli BL21(DE3) cells [Yang 2012]
Purification in Mycobacterium tuberculosis / Mycolicibacterium smegmatis: Ni-NTA column chromatography [Yang 2012]
Names used in Mycobacterium tuberculosis / Mycolicibacterium smegmatis: 3-methyladenine DNA glycosylase [Yang 2012]; MAG [Yang 2012]

Protein in Schizosaccharomyces pombe: studied in [Kanamitsu 2007]
Substrates and products in Schizosaccharomyces pombe: alkylated DNA + H2O -> 3-methyladenine + ? [Kanamitsu 2007]
Cloning in Schizosaccharomyces pombe: expressed in Escherichia coli [Kanamitsu 2007]
Names used in Schizosaccharomyces pombe: 3-methyladenine DNA glycosylase [Kanamitsu 2007]; Mag1p (Mag1p generates AP sites in vivo from methyl-methanesulfonate-damaged DNA and initiates base excision repair) [Kanamitsu 2007]; Mag2p (Mag2p generates AP sites in vivo from methyl-methanesulfonate-damaged DNA and initiates base excision repair) [Kanamitsu 2007]

References:
[Riazuddin 1978] Riazuddin, S.; Lindahl, T. Properties of 3-methyladenine-DNA glycosylase from Escherichia coli (1978), Biochemistry, 17, 2110-2118.
[Evensen 1982] Evensen, G.; Seeberg, E. Adaptation to alkylation resistance involves the induction of a DNA glycosylase (1982), Nature, 296, 773-775.
[Karran 1982] Karran, P.; Hjelmgren, T.; Lindahl, T. Induction of a DNA glycosylase for N-methylated purines is part of the adaptive response to alkylating agents (1982), Nature, 296, 770-773.
[Thomas 1982] Thomas, L.; Yang, C.H.; Goldthwait, D.A. Two DNA glycosylases in Escherichia coli which release primarily 3-methyladenine (1982), Biochemistry, 21, 1162-1169.
[Clarke 1984] Clarke, N.D.; Kvaal, M.; Seeberg, E. Cloning of Escherichia coli genes encoding 3-methyladenine DNA glycosylases I and II (1984), Mol. Gen. Genet., 197, 368-372.
[Steinum 1986] Steinum, A.L.; Seeberg, E. Nucleotide sequence of the tag gene from Escherichia coli (1986), Nucleic Acids Res., 14, 3763-3772.
[Bjelland 1987] Bjelland, S.; Seeberg, E. Purification and characterization of 3-methyladenine DNA glycosylase I from Escherichia coli (1987), Nucleic Acids Res., 15, 2787-2801.
[Riazuddin 1987] Riazuddin, S.; Athar, A.; Ahmed, Z.; Lali, S.M.; Sohail, A. DNA glycosylase enzymes induced during chemical adaptation of M. luteus (1987), Nucleic Acids Res., 15, 6607-6624.
[Klungland 1992] Klungland, A.; Fairbairn, L.; Watson, A.J.; Margison, G.P.; Seeberg, E. Expression of the E.coli 3-methyladenine DNA glycosylase I gene in mammalian cells reduces the toxic and mutagenic effects of methylating agents (1992), EMBO J., 11, 4439-4444.
[Taverna 1992] Taverna, P.; Garattini, E.; Citti, L.; Damia, G.; D'Incalci, M. Expression of E. coli tag gene encoding 3-methyladenine glycosylase I in NIH-3T3 murine fibroblasts (1992), Biochem. Biophys. Res. Commun., 185, 41-46.
[Seeberg 1993] Seeberg, E. Physical and genetic mapping of the tag gene on the Escherichia coli chromosome (1993), J. Bacteriol., 175, 5733-5734.
[Bjelland 1996] Bjelland, S.; Seeberg, E. Different efficiencies of the Tag and AlkA DNA glycosylases from Escherichia coli in the removal of 3-methyladenine from single-stranded DNA (1996), FEBS Lett., 397, 127-129.
[Tomicic 1996] Tomicic, M.; Franekic, J. Effect of overexpression of E. coli 3-methyladenine-DNA glycosylase I (Tag) on survival and mutation induction in Salmonella typhimurium (1996), Mutat. Res., 358, 81-87.
[Plochocka 2000] Plochocka, D.; Kierzek, A.; Obtulowicz, T.; Tudek, B.; Zielenkiewicz, P. 3-Methyladenine-DNA glycosylase I from Escherichia coli-computer modeling and supporting experimental evidence (2000), Biochem. Biophys. Res. Commun., 268, 724-727.
[Smith 2000] Smith, S.A.; Engelward, B.P. In vivo repair of methylation damage in Aag 3-methyladenine DNA glycosylase null mouse cells (2000), Nucleic Acids Res., 28, 3294-3300.
[Wyatt 2000] Wyatt, M.D.; Samson, L.D. Influence of DNA structure on hypoxanthine and 1,N(6)-ethenoadenine removal by murine 3-methyladenine DNA glycosylase (2000), Carcinogenesis, 21, 901-908.
[Bujnicki 2002] Bujnicki, J.M.; Rychlewski, L. Fold-recognition analysis predicts that the Tag protein family shares a common domain with the helix-hairpin-helix DNA glycosylases (2002), DNA Repair, 1, 391-395.
[Drohat 2002] Drohat, A.C.; Kwon, K.; Krosky, D.J.; Stivers, J.T. 3-Methyladenine DNA glycosylase I is an unexpected helix-hairpin-helix superfamily member (2002), Nat. Struct. Biol., 9, 659-664.
[Hendricks 2002] Hendricks, C.A.; Razlog, M.; Matsuguchi, T.; Goyal, A.; Brock, A.L.; Engelward, B.P. The S. cerevisiae Mag1 3-methyladenine DNA glycosylase modulates susceptibility to homologous recombination (2002), DNA Repair, 1, 645-659.
[Cao 2003] Cao, C.; Kwon, K.; Jiang, Y.L.; Drohat, A.C.; Stivers, J.T. Solution structure and base perturbation studies reveal a novel mode of alkylated base recognition by 3-methyladenine DNA glycosylase I (2003), J. Biol. Chem., 278, 48012-48020.
[Kwon 2003] Kwon, K.; Cao, C.; Stivers, J.T. A novel zinc snap motif conveys structural stability to 3-methyladenine DNA glycosylase I (2003), J. Biol. Chem., 278, 19442-19446.
[Aamodt 2004] Aamodt, R.M.; Falnes, P.; Johansen, R.F.; Seeberg, E.; Bjoras, M. The Bacillus subtilis counterpart of the mammalian 3-methyladenine DNA glycosylase has hypoxanthine and 1,N6,ethenoadenine as preferred substrates (2004), J. Biol. Chem., 279, 13601-13606.
[Likhite 2004] Likhite, V.S.; Cass, E.I.; Anderson, S.D.; Yates, J.R.; Nardulli, A.M. Interaction of estrogen receptor alpha with 3-methyladenine DNA glycosylase modulates transcription and DNA repair (2004), J. Biol. Chem., 279, 16875-16882.
[Alseth 2006] Alseth, I.; Rognes, T.; Lindback, T.; Solberg, I.; Robertsen, K.; Kristiansen, K.I.; Mainieri, D.; Lillehagen, L.; Kolsto, A.B.; Bjoras, M. A new protein superfamily includes two novel 3-methyladenine DNA glycosylases from Bacillus cereus, AlkC and AlkD (2006), Mol. Microbiol., 59, 1602-1609.
[Lingaraju 2008] Lingaraju, G.M.; Kartalou, M.; Meira, L.B.; Samson, L.D. Substrate specificity and sequence-dependent activity of the Saccharomyces cerevisiae 3-methyladenine DNA glycosylase (Mag) (2008), DNA Repair, 7, 970-982.
[Kanamitsu 2007] Kanamitsu, K.; Tanihigashi, H.; Tanita, Y.; Inatani, S.; Ikeda, S. Involvement of 3-methyladenine DNA glycosylases Mag1p and Mag2p in base excision repair of methyl methanesulfonate-damaged DNA in the fission yeast Schizosaccharomyces pombe (2007), Genes Genet. Syst., 82, 489-494.
[Lee 2009] Lee, C.; Delaney, J.; Kartalou, M.; Lingaraju, G.; Maor-Shoshani, A.; Essigmann, J.; Samson, L. Recognition and processing of a new repertoire of DNA substrates by human 3-methyladenine DNA glycosylase (AAG) (2009), Biochemistry, 48, 1850-1861.
[Yang 2012] Yang, Q.; Huang, F.; Hu, L.; He, Z. Physical and functional interactions between 3-methyladenine DNA glycosylase and topoisomerase I in mycobacteria (2012), Biochemistry, 77, 378-387.
[Rajesh 2013] Rajesh, S.; Sivaraman, T. Cheminformatic designing of de novo inhibitors to 3-methyl adenine DNA glycosylase I (LiTagA) from Leptospira interrogans serovar lai strain 56601 (2013), Med. Chem. Res., 22, 3434-3443.
[Troll 2014] Troll, C.J.; Adhikary, S.; Cueff, M.; Mitra, I.; Eichman, B.F.; Camps, M. Interplay between base excision repair activity and toxicity of 3-methyladenine DNA glycosylases in an E. coli complementation system (2014), Mutat. Res., 763-764, 64-73.
[Finney-Manchester 2013] Finney-Manchester, S.P.; Maheshri, N. Harnessing mutagenic homologous recombination for targeted mutagenesis in vivo by TaGTEAM (2013), Nucleic Acids Res., 41, e99.
[Hasplova 2012] Hasplova, K.; Hudecova, A.; Magdolenova, Z.; Bjoras, M.; Galova, E.; Miadokova, E.; Dusinska, M. DNA alkylation lesions and their repair in human cells: Modification of the comet assay with 3-methyladenine DNA glycosylase (AlkD) (2012), Toxicol. Lett., 208, 76-81.
[Shi 2018] Shi, R.; Mullins, E.A.; Shen, X.X.; Lay, K.T.; Yuen, P.K.; David, S.S.; Rokas, A.; Eichman, B.F. Selective base excision repair of DNA damage by the non-base-flipping DNA glycosylase AlkC (2018), EMBO J., 37, 63-74 .